# hsa-miR-551b-3p

Organism: Homo sapiens
Source: DIANA-TarBase

Experimentally supported targets (11):
- RAB18 (RAB18, member RAS oncogene family)
- PDPK1 (3-phosphoinositide dependent protein kinase 1)
- HNRNPF (heterogeneous nuclear ribonucleoprotein F)
- TNF (tumor necrosis factor)
- NDST1 (N-deacetylase and N-sulfotransferase 1)
- KIAA1671 (KIAA1671)
- CDYL (chromodomain Y like)
- SVEP1 (sushi, von Willebrand factor type A, EGF and pentraxin domain containing 1)
- ATP5PO (ATP synthase peripheral stalk subunit OSCP)
- RGMB (repulsive guidance molecule BMP co-receptor b)
- SKI (SKI proto-oncogene)
